A KEGG ortholog group

This ortholog is MFS transporter, DHA1 family, purine nucleoside transporter.
KEGG ortholog K28371
Symbol: punC

Genes in model organisms:
* Escherichia coli K-12 MG1655: punC
